ModelSEED biochemistry: EC 5.1.3

102 reactions.

dTDP-4-oxo-2,6-dideoxy-D-glucose 5-epimerase (rxn03816): dTDP-4-oxo-2,6-dideoxy-alpha-D-glucose <=> dTDP-4-oxo-2,6-dideoxy-L-glucose. EC 5.1.3.-; dG'0 0.0 +/- 0.0 kcal/mol (eQuilibrator); KEGG R05527
R07672 (rxn07487): GDP-mannose <=> GDP-L-gulose. EC 5.1.3.-, 5.1.3.18; dG'0 -0.4 +/- 0.0 kcal/mol (openTECR); KEGG R07672; MetaCyc RXN-7771; Rhea 63800, 63801, 63802, 63803
R07673 (rxn07488): GDP-L-gulose <=> GDP-L-galactose. EC 5.1.3.-; dG'0 -0.4 +/- 0.0 kcal/mol (openTECR); KEGG R07673; MetaCyc RXN-7772; Rhea 63804, 63805, 63806, 63807
D-allulose-6-phosphate 3-epimerase (rxn08118): Allulose 6-phosphate <=> D-fructose-6-phosphate. EC 5.1.3.-; dG'0 -2.4 +/- 0.4 kcal/mol (eQuilibrator); KEGG R09031; BiGG ALLULPE; also called Allulose 6-phosphate epimerase
dTDP-4-oxo-2,6-dideoxy-D-glucose 3,5-epimerase (rxn14112): dTDP-4-oxo-2,6-dideoxy-D-glucose <=> dTDP-4-oxo-2,6-dideoxy-L-mannose. EC 5.1.3.-; KEGG R08597
CDP-4-dehydro-3,6-dideoxy-D-glucose 5-epimerase (rxn14203): CDP-4-dehydro-3,6-dideoxy-D-glucose <=> CDP-4-dehydro-3,6-dideoxy-D-glucose epimer. EC 5.1.3.-, 5.1.3.M5; dG'0 0.0 +/- 0.0 kcal/mol (eQuilibrator); KEGG R08708; MetaCyc RXN-9188; also called CDP-3,6-dideoxy-D-erythro-hexos-4-ulose 5-epimerase
Poly(beta-D-mannuronate) C5-epimerase (rxn14315): (beta-D-Mannuronate)n <=> Alginate. EC 5.1.3.-; KEGG R08693; not balanced as written (MI:H:-1/O:-1/R:2|CI:-1)
UDP-N-acetyl-D-glucosaminuronate 4-epimerase (rxn14342): UDP-N-acetyl-D-glucosaminouronate <=> UDP-N-acetyl-D-galactosaminuronic acid. EC 5.1.3.-; dG'0 0.0 +/- 0.0 kcal/mol (eQuilibrator); KEGG R08706; MetaCyc RXN-16259
R08904 (rxn15858): Neomycin C <=> Neomycin B. EC 5.1.3.-; dG'0 0.0 +/- 0.0 kcal/mol (eQuilibrator); KEGG R08904; MetaCyc RXN-13205
R08911 (rxn15865): Butirosin B <=> Butirosin A. EC 5.1.3.-; dG'0 0.0 +/- 0.0 kcal/mol (eQuilibrator); KEGG R08911; MetaCyc RXN-13219; also called butirocin epimerase
D-allulose-6-phosphate 3-epimerase (rxn15899): Allulose 6-phosphate <=> beta-D-Fructose 6-phosphate. EC 5.1.3.-; dG'0 -1.1 +/- 0.2 kcal/mol (eQuilibrator); KEGG R09031; MetaCyc RXN0-304
LYXISOM-RXN.c (rxn20066): beta-L-lyxopyranose <=> L-Lyxulose. EC 5.1.3.-; dG'0 1.0 +/- 0.3 kcal/mol (openTECR); MetaCyc LYXISOM-RXN
dTDP-4-oxo-2,6-dideoxy-D-glucose 3,5-epimerase (rxn23253): dTDP-4-oxo-2,6-dideoxy-alpha-D-glucose <=> dTDP-4-dehydro-2,6-dideoxy-beta-L-galactose. EC 5.1.3.-; dG'0 0.0 +/- 0.0 kcal/mol (eQuilibrator); MetaCyc RXN-12928
dTDP-4-dehydro-3-C-methyl-2,6-dideoxy-alpha-L-allose 5-epimerase (rxn23265): dTDP-(2R,4R,6S)-4,6-dihydroxy-2,4-dimethyloxan-3-one <=> dTDP-(2S,4R,6S)-4,6-dihydroxy-2,4-dimethyloxan-3-one. EC 5.1.3.-; dG'0 0.0 +/- 0.0 kcal/mol (eQuilibrator); MetaCyc RXN-12942
RXN0-5298.c (rxn26305): alpha-L-fucopyranose <=> beta-L-fucopyranose. EC 5.1.3.-, 5.1.3.29; dG'0 0.0 +/- 0.0 kcal/mol (eQuilibrator); MetaCyc RXN0-5298; Rhea 25580, 25581, 25582, 25583
RXN0-5306.c (rxn26307): alpha-L-Rhamnose <=> beta-L-Rhamnose. EC 5.1.3.-, 5.1.3.32; dG'0 0.0 +/- 0.0 kcal/mol (eQuilibrator); MetaCyc RXN0-5306; Rhea 25584, 25585, 25586, 25587
unnamed reaction (rxn43001): UDP-6-deoxy-5,6-ene-GlcNAc <=> UDP-6-deoxy-5,6-ene-GalNAc. EC 5.1.3.M3; dG'0 0.0 +/- 0.0 kcal/mol (eQuilibrator); MetaCyc RXN-18069
unnamed reaction (rxn47299): D-Glucosamine phosphate <=> D-Galactosamine 6-phosphate. EC 5.1.3.t; dG'0 -0.3 +/- 0.8 kcal/mol (eQuilibrator); MetaCyc RXN-19878; Rhea 18789, 18790, 18791, 18792
D-Ribulose-5-phosphate 3-epimerase (rxn01116): D-Ribulose5-phosphate <=> D-Xylulose5-phosphate. EC 5.1.3.1; dG'0 -0.2 +/- 0.3 kcal/mol (openTECR); KEGG R01529; MetaCyc RIBULP3EPIM-RXN; BiGG RPE, RPE1; Rhea 13677, 13678, 13679, 13680; also called D-ribulose 5-phosphate epimerase; D-ribulose phosphate-3-epimerase; D-ribulose-5-P 3-epimerase; D-ribulose-5-phosphate epimerase
Erythrose-4-phosphate epimerase (rxn28146): D-Ribulose5-phosphate <=> D-Xylulose5-phosphate. EC 5.1.3.1; dG'0 -0.2 +/- 0.3 kcal/mol (openTECR); KEGG R01529; MetaCyc RIBULP3EPIM-RXN; BiGG RPE, RPE1; Rhea 13677, 13678, 13679, 13680; also called D-Ribulose-5-phosphate 3-epimerase; D-ribulose 5-phosphate epimerase; D-ribulose phosphate-3-epimerase; D-ribulose-5-P 3-epimerase; obsolete duplicate of rxn01116
UDP-glucose 4-epimerase (rxn00214): UDP-glucose <=> UDP-galactose. EC 5.1.3.2; dG'0 -0.7 +/- 0.0 kcal/mol (openTECR); KEGG R00291; MetaCyc UDPGLUCEPIM-RXN; BiGG GAL10, UDPG4E; also called 4-epimerase; Galactowaldenase; UDP-D-galactose 4-epimerase; UDP-alpha-D-glucose 4-epimerase
UDP-N-acetyl-D-glucosamine 4-epimerase (rxn00295): UDP-N-acetylglucosamine <=> UDP-N-acetyl-D-galactosamine. EC 5.1.3.2, 5.1.3.7; dG'0 -0.6 +/- 0.0 kcal/mol (openTECR); KEGG R00418; MetaCyc UDP-N-ACETYLGLUCOSAMINE-4-EPIMERASE-RXN; BiGG UAG4E; also called UDP acetylglucosamine epimerase; UDP-N-acetylglucosamine 4-epimerase; uridine 5'-diphospho-N-acetylglucosamine-4-epimerase; uridine diphosphate N-acetylglucosamine-4-epimerase
dTDPglucose 4-epimerase (rxn02138): dTDPglucose <=> dTDP-galactose. EC 5.1.3.2; dG'0 0.9 +/- 0.5 kcal/mol (eQuilibrator); KEGG R02984
UDP-glucose epimerase (rxn27412): UDP-GLUCOSE <=> UDP-galactose. EC 5.1.3.2; dG'0 -0.7 +/- 0.0 kcal/mol (openTECR); MetaCyc UDPGLUCEPIM-RXN; also called 4-epimerase; UDP-D-galactose 4-epimerase; UDP-galactose 4-epimerase; UDP-glucose 4-epimerase
dTDPglucose 4-epimerase (rxn32596): dTDPglucose <=> dTDP-galactose. EC 5.1.3.2; dG'0 0.9 +/- 0.5 kcal/mol (eQuilibrator); KEGG R02984; obsolete duplicate of rxn02138, rxn32605
dTDPglucose 4-epimerase (rxn32605): dTDPglucose <=> dTDP-galactose. EC 5.1.3.2; dG'0 0.9 +/- 0.5 kcal/mol (eQuilibrator); KEGG R02984; obsolete duplicate of rxn02138, rxn32596
UDP-glucose 4-epimerase (rxn33514): UDP-glucose <=> UDP-galactose. EC 5.1.3.2; dG'0 -0.7 +/- 0.0 kcal/mol (openTECR); KEGG R00291; MetaCyc UDPGLUCEPIM-RXN; BiGG GAL10, UDPG4E; also called 4-epimerase; Galactowaldenase; UDP-D-galactose 4-epimerase; UDP-alpha-D-glucose 4-epimerase; obsolete duplicate of rxn00214, rxn33931, rxn37863, rxn38827, rxn38829
UDPGLUCEPIM-RXN.d.maizeexp.CPD-12575 (rxn33931): UDP-glucose <=> UDP-galactose. EC 5.1.3.2; dG'0 -0.7 +/- 0.0 kcal/mol (openTECR); KEGG R00291; MetaCyc UDPGLUCEPIM-RXN; BiGG GAL10, UDPG4E; also called 4-epimerase; Galactowaldenase; UDP-D-galactose 4-epimerase; UDP-alpha-D-glucose 4-epimerase; obsolete duplicate of rxn00214, rxn33514, rxn37863, rxn38827, rxn38829
Galactowaldenase (rxn37863): UDP-glucose <=> UDP-galactose. EC 5.1.3.2; dG'0 -0.7 +/- 0.0 kcal/mol (openTECR); KEGG R00291; MetaCyc UDPGLUCEPIM-RXN; BiGG GAL10, UDPG4E; also called 4-epimerase; UDP-D-galactose 4-epimerase; UDP-alpha-D-glucose 4-epimerase; UDP-galactose 4-epimerase; obsolete duplicate of rxn00214, rxn33514, rxn33931, rxn38827, rxn38829
UDPGLUCEPIM-RXN.d (rxn38825): UDP-GLUCOSE <=> UDP-galactose. EC 5.1.3.2; dG'0 -0.7 +/- 0.0 kcal/mol (openTECR); MetaCyc UDPGLUCEPIM-RXN; also called 4-epimerase; UDP-D-galactose 4-epimerase; UDP-galactose 4-epimerase; UDP-glucose 4-epimerase; obsolete duplicate of rxn27412, rxn38826, rxn38828
UDPGLUCEPIM-RXN.n (rxn38826): UDP-GLUCOSE <=> UDP-galactose. EC 5.1.3.2; dG'0 -0.7 +/- 0.0 kcal/mol (openTECR); MetaCyc UDPGLUCEPIM-RXN; also called 4-epimerase; UDP-D-galactose 4-epimerase; UDP-galactose 4-epimerase; UDP-glucose 4-epimerase; obsolete duplicate of rxn27412, rxn38825, rxn38828
UDPGLUCEPIM-RXN.n.maizeexp.CPD-12575 (rxn38827): UDP-glucose <=> UDP-galactose. EC 5.1.3.2; dG'0 -0.7 +/- 0.0 kcal/mol (openTECR); KEGG R00291; MetaCyc UDPGLUCEPIM-RXN; BiGG GAL10, UDPG4E; also called 4-epimerase; Galactowaldenase; UDP-D-galactose 4-epimerase; UDP-alpha-D-glucose 4-epimerase; obsolete duplicate of rxn00214, rxn33514, rxn33931, rxn37863, rxn38829
UDPGLUCEPIM-RXN.r (rxn38828): UDP-GLUCOSE <=> UDP-galactose. EC 5.1.3.2; dG'0 -0.7 +/- 0.0 kcal/mol (openTECR); MetaCyc UDPGLUCEPIM-RXN; also called 4-epimerase; UDP-D-galactose 4-epimerase; UDP-galactose 4-epimerase; UDP-glucose 4-epimerase; obsolete duplicate of rxn27412, rxn38825, rxn38826
UDPGLUCEPIM-RXN.r.maizeexp.CPD-12575 (rxn38829): UDP-glucose <=> UDP-galactose. EC 5.1.3.2; dG'0 -0.7 +/- 0.0 kcal/mol (openTECR); KEGG R00291; MetaCyc UDPGLUCEPIM-RXN; BiGG GAL10, UDPG4E; also called 4-epimerase; Galactowaldenase; UDP-D-galactose 4-epimerase; UDP-alpha-D-glucose 4-epimerase; obsolete duplicate of rxn00214, rxn33514, rxn33931, rxn37863, rxn38827
unnamed reaction (rxn45945): UDP-glucose <=> UDP-D-galactopyranose. EC 5.1.3.2; dG'0 -0.7 +/- 0.0 kcal/mol (openTECR); MetaCyc UDPGLUCEPIM-RXN; Rhea 22168, 22169, 22170, 22171
D-glucose 1-epimerase (rxn01171): D-Glucose <=> beta-D-Glucose. EC 5.1.3.3; dG'0 -0.5 +/- 0.0 kcal/mol (openTECR); KEGG R01602; MetaCyc ALDOSE-1-EPIMERASE-RXN; also called Aldose 1-epimerase; D-galactose 1-epimerase; aldose 1-epimerase; aldose mutarotase
aldose-1-epimerase (rxn08582): beta D-Galactose <=> Galactose. EC 5.1.3.3; dG'0 -0.5 +/- 0.0 kcal/mol (openTECR); BiGG GALM2pp
D-galactose 1-epimerase (rxn19128): beta D-Galactose <=> alpha-D-Galactose. EC 5.1.3.3; dG'0 -0.5 +/- 0.0 kcal/mol (openTECR); MetaCyc ALDOSE1EPIM-RXN; Rhea 28675, 28676, 28677, 28678
D-galactose 1-epimerase (rxn19129): beta D-Galactose <=> alpha-D-Galactose. EC 5.1.3.3; dG'0 -0.5 +/- 0.0 kcal/mol (openTECR); MetaCyc ALDOSE1EPIM-RXN; Rhea 28675, 28676, 28677, 28678; obsolete duplicate of rxn19128, rxn27703
ALDOSE-1-EPIMERASE-RXN.d (rxn27702): alpha-D-Glucose <=> beta-D-Glucose. EC 5.1.3.3; dG'0 -0.5 +/- 0.0 kcal/mol (openTECR); KEGG R01602; MetaCyc ALDOSE-1-EPIMERASE-RXN; Rhea 10264, 10265, 10266, 10267; also called Aldose 1-epimerase
D-galactose 1-epimerase (rxn27703): beta D-Galactose <=> alpha-D-Galactose. EC 5.1.3.3; dG'0 -0.5 +/- 0.0 kcal/mol (openTECR); MetaCyc ALDOSE1EPIM-RXN; Rhea 28675, 28676, 28677, 28678; obsolete duplicate of rxn19128, rxn19129
Aldose 1-epimerase (rxn31778): alpha-D-Glucose <=> beta-D-Glucose. EC 5.1.3.3; dG'0 -0.5 +/- 0.0 kcal/mol (openTECR); KEGG R01602; MetaCyc ALDOSE-1-EPIMERASE-RXN; Rhea 10264, 10265, 10266, 10267; obsolete duplicate of rxn27702
Aldose 1-epimerase (rxn34185): D-Glucose <=> beta-D-Glucose. EC 5.1.3.3; dG'0 -0.5 +/- 0.0 kcal/mol (openTECR); KEGG R01602; MetaCyc ALDOSE-1-EPIMERASE-RXN; also called D-galactose 1-epimerase; D-glucose 1-epimerase; aldose mutarotase; alpha-D-Glucose 1-epimerase; obsolete duplicate of rxn01171
unnamed reaction (rxn41230): (nothing) => beta D-Galactose. EC 5.1.3.3; MetaCyc ALDOSE1EPIM-RXN; not balanced as written (MI:C:-6/H:-12/O:-6)
L-ribulose-5-phosphate 4-epimerase (rxn04082): L-ribulose-5-phosphate <=> D-Xylulose5-phosphate. EC 5.1.3.4; dG'0 -0.1 +/- 0.1 kcal/mol (openTECR); KEGG R05850; MetaCyc RIBULPEPIM-RXN; BiGG RBP4E; Rhea 22368, 22369, 22370, 22371; also called AraD; L-Ru5P; L-ribulose 5-phosphate 4-epimerase; L-ribulose-phosphate 4-epimerase
UDP-L-arabinose 4-epimerase (rxn01075): UDP-L-arabinose <=> UDP-xylose. EC 5.1.3.5; dG'0 0.0 +/- 0.1 kcal/mol (openTECR); KEGG R01473; MetaCyc UDP-ARABINOSE-4-EPIMERASE-RXN; Rhea 11320, 11321, 11322, 11323; also called UDP arabinose epimerase; UDP-D-xylose 4-epimerase; UDP-arabinose 4-epimerase; uridine 5'-diphosphate-D-xylose 4-epimerase
UDP-D-xylose 4-epimerase (rxn27405): UDP-L-ARABINOSE <=> UDP-xylose. EC 5.1.3.5; dG'0 0.0 +/- 0.1 kcal/mol (openTECR); MetaCyc UDP-ARABINOSE-4-EPIMERASE-RXN; also called UDP arabinose epimerase; UDP-L-arabinose 4-epimerase; UDP-arabinose 4-epimerase; uridine 5'-diphosphate-D-xylose 4-epimerase
UDP-D-xylose 4-epimerase (rxn27406): UDP-L-ARABINOSE <=> UDP-xylose. EC 5.1.3.5; dG'0 0.0 +/- 0.1 kcal/mol (openTECR); MetaCyc UDP-ARABINOSE-4-EPIMERASE-RXN; also called UDP arabinose epimerase; UDP-L-arabinose 4-epimerase; UDP-arabinose 4-epimerase; uridine 5'-diphosphate-D-xylose 4-epimerase; obsolete duplicate of rxn27405
UDP-D-xylose 4-epimerase (rxn32569): UDP-L-arabinose <=> UDP-xylose. EC 5.1.3.5; dG'0 0.0 +/- 0.1 kcal/mol (openTECR); KEGG R01473; MetaCyc UDP-ARABINOSE-4-EPIMERASE-RXN; Rhea 11320, 11321, 11322, 11323; also called UDP arabinose epimerase; UDP-L-arabinose 4-epimerase; UDP-arabinose 4-epimerase; uridine 5'-diphosphate-D-xylose 4-epimerase; obsolete duplicate of rxn01075
UDP-glucuronate 4-epimerase (rxn01008): UDPglucuronate <=> UDPgalacturonate. EC 5.1.3.6; dG'0 0.2 +/- 0.3 kcal/mol (openTECR); KEGG R01385; MetaCyc UDP-GLUCURONATE-4-EPIMERASE-RXN; BiGG GLCURE; Rhea 11404, 11405, 11406, 11407; also called UDP glucuronic epimerase; UDP-D-galacturonic acid 4-epimerase; UDP-galacturonate 4-epimerase; UDPglucuronate 4-epimerase
UDP-glucuronate 4-epimerase (rxn33244): UDPglucuronate <=> UDPgalacturonate. EC 5.1.3.6; dG'0 0.2 +/- 0.3 kcal/mol (openTECR); KEGG R01385; MetaCyc UDP-GLUCURONATE-4-EPIMERASE-RXN; BiGG GLCURE; Rhea 11404, 11405, 11406, 11407; also called UDP glucuronic epimerase; UDP-D-galacturonic acid 4-epimerase; UDP-galacturonate 4-epimerase; UDPglucuronate 4-epimerase; obsolete duplicate of rxn01008, rxn33253, rxn33255, rxn38824
UDP-glucuronate 4-epimerase (rxn33253): UDPglucuronate <=> UDPgalacturonate. EC 5.1.3.6; dG'0 0.2 +/- 0.3 kcal/mol (openTECR); KEGG R01385; MetaCyc UDP-GLUCURONATE-4-EPIMERASE-RXN; BiGG GLCURE; Rhea 11404, 11405, 11406, 11407; also called UDP glucuronic epimerase; UDP-D-galacturonic acid 4-epimerase; UDP-galacturonate 4-epimerase; UDPglucuronate 4-epimerase; obsolete duplicate of rxn01008, rxn33244, rxn33255, rxn38824
UDP-glucuronate 4-epimerase (rxn33255): UDPglucuronate <=> UDPgalacturonate. EC 5.1.3.6; dG'0 0.2 +/- 0.3 kcal/mol (openTECR); KEGG R01385; MetaCyc UDP-GLUCURONATE-4-EPIMERASE-RXN; BiGG GLCURE; Rhea 11404, 11405, 11406, 11407; also called UDP glucuronic epimerase; UDP-D-galacturonic acid 4-epimerase; UDP-galacturonate 4-epimerase; UDPglucuronate 4-epimerase; obsolete duplicate of rxn01008, rxn33244, rxn33253, rxn38824
UDP-GLUCURONATE-4-EPIMERASE-RXN.n (rxn38824): UDPglucuronate <=> UDPgalacturonate. EC 5.1.3.6; dG'0 0.2 +/- 0.3 kcal/mol (openTECR); KEGG R01385; MetaCyc UDP-GLUCURONATE-4-EPIMERASE-RXN; BiGG GLCURE; Rhea 11404, 11405, 11406, 11407; also called UDP glucuronic epimerase; UDP-D-galacturonic acid 4-epimerase; UDP-galacturonate 4-epimerase; UDP-glucuronate 4-epimerase; obsolete duplicate of rxn01008, rxn33244, rxn33253, rxn33255
unnamed reaction (rxn44937): UDP-N-acetylglucosamine <=> UDP-GalNAc. EC 5.1.3.7; dG'0 -0.6 +/- 0.0 kcal/mol (openTECR); MetaCyc UDP-N-ACETYLGLUCOSAMINE-4-EPIMERASE-RXN; Rhea 20517, 20518, 20519, 20520
N-Acyl-D-glucosamine 2-epimerase (rxn06208): N-Acyl-D-glucosamine <=> N-Acyl-D-mannosamine. EC 5.1.3.8; KEGG R02652
N-acetyl-D-glucosamine 2-epimerase (rxn15161): N-Acetyl-beta-D-glucosamine <=> N-Acetyl-D-mannosamine. EC 5.1.3.8; dG'0 -0.9 +/- 0.1 kcal/mol (openTECR); KEGG R01207
acylglucosamine 2-epimerase (rxn20231): CPD-270 <=> CPD-1109. EC 5.1.3.8; MetaCyc N-ACYLGLUCOSAMINE-2-EPIMERASE-RXN; also called N-acetylglucosamine 2-epimerase; N-acyl-D-glucosamine 2-epimerase; N-acylglucosamine 2-epimerase
N-Acetyl-D-glucosamine 6-phosphate 2-epimerase (rxn01506): N-Acetyl-D-glucosamine 6-phosphate <=> N-Acetylmannosamine 6-phosphate. EC 5.1.3.9; dG'0 0.5 +/- 0.0 kcal/mol (openTECR); KEGG R02087; MetaCyc NANE-RXN; BiGG AMANAPE, AMANAPEr; also called N-acetyl-D-mannosamine-6-phosphate epimerase; N-acetylmannosamine 6-phoshpate epimerase; N-acetylmannosamine 6-phosphate epimerase; N-acetylmannosamine-6-phosphate 2-epimerase
N-Acyl-D-glucosamine 6-phosphate 2-epimerase (rxn06240): N-Acyl-D-mannosamine 6-phosphate <=> N-Acyl-D-glucosamine 6-phosphate. EC 5.1.3.9; KEGG R02770
N-acylglucosamine-6-phosphate 2-epimerase (rxn18980): CPD-1062 <=> CPD-841. EC 5.1.3.9; MetaCyc 5.1.3.9-RXN; also called N-acyl-D-glucosamine-6-phosphate 2-epimerase; acylglucosamine phosphate 2-epimerase; acylglucosamine-6-phosphate 2-epimerase
CDP-3,6-dideoxy-D-glucose 2-epimerase (rxn02975): CDPparatose <=> CDPtyvelose. EC 5.1.3.10; dG'0 -0.2 +/- 0.0 kcal/mol (openTECR); KEGG R04266; MetaCyc RXN-9160; Rhea 21656, 21657, 21658, 21659; also called CDP-D-abequose 2-epimerase (incorrect); CDP-abequose epimerase (incorrect); CDP-paratose 2-epimerase; CDP-paratose epimerase
Cellobiose 2-epimerase (rxn01052): CELB <=> D-Glucosyl-D-mannose. EC 5.1.3.11; dG'0 0.5 +/- 1.5 kcal/mol (dGPredictor); KEGG R01445; MetaCyc CELLOBIOSE-EPIMERASE-RXN; Rhea 23384, 23385, 23386, 23387
Cellobiose 2-epimerase (rxn15205): alpha-Cellobiose <=> D-Glucosyl-D-mannose. EC 5.1.3.11; dG'0 0.0 +/- 0.0 kcal/mol (eQuilibrator); KEGG R01445
Cellobiose 2-epimerase (rxn15206): beta-Cellobiose <=> D-Glucosyl-D-mannose. EC 5.1.3.11; dG'0 0.0 +/- 0.0 kcal/mol (eQuilibrator); KEGG R01445; MetaCyc CELLOBIOSE-EPIMERASE-RXN; also called cellobiose epimerase
UDP-glucuronate 5'-epimerase (rxn01010): UDPglucuronate <=> UDP-L-iduronate. EC 5.1.3.12; dG'0 0.2 +/- 0.3 kcal/mol (openTECR); KEGG R01387; MetaCyc UDP-GLUCURONATE-5-EPIMERASE-RXN; also called C-5-uronosyl epimerase; UDP-glucuronic acid 5'-epimerase; UDPglucuronate 5'-epimerase; uridine diphosphoglucuronate 5'-epimerase
dTDP-4-dehydro-6-deoxy-D-glucose 3,5-epimerase (rxn02000): dTDP-4-oxo-6-deoxy-D-glucose <=> dTDP-4-oxo-L-rhamnose. EC 5.1.3.13; dG'0 -3.0 +/- 0.5 kcal/mol (eQuilibrator); KEGG R06514; MetaCyc DTDPDEHYDRHAMEPIM-RXN; BiGG TDPDRE, TDPDREi; Rhea 16969, 16970, 16971, 16972; also called TDP-4-keto-L-rhamnose-3,5-epimerase; TDP-4-ketorhamnose 3,5-epimerase; dTDP-4-dehydro-6-deoxy-alpha-D-glucose 3,5-epimerase; dTDP-4-dehydrorhamnose 3,5-epimerase
dTDP-4-dehydro-6-deoxy-D-glucose 3,5-epimerase (rxn02001): GDP-4-oxo-L-rhamnose => dTDP-4-oxo-6-deoxy-D-glucose. EC 5.1.3.13; not balanced as written (MI:H:-1/N:3)
dTDP-4-dehydrorhamnose 3,5-epimerase (rxn19641): dTDP-4-oxo-6-deoxy-D-glucose <=> dTDP-4-oxo-L-rhamnose. EC 5.1.3.13; dG'0 -3.0 +/- 0.5 kcal/mol (eQuilibrator); KEGG R06514; MetaCyc DTDPDEHYDRHAMEPIM-RXN; BiGG TDPDRE, TDPDREi; Rhea 16969, 16970, 16971, 16972; also called TDP-4-keto-L-rhamnose-3,5-epimerase; TDP-4-ketorhamnose 3,5-epimerase; dTDP-4-dehydro-6-deoxy-D-glucose 3,5-epimerase; dTDP-4-dehydro-6-deoxy-alpha-D-glucose 3,5-epimerase; obsolete duplicate of rxn02000
UDP-N-acetyl-D-glucosamine 2-epimerase (rxn00297): UDP-N-acetylglucosamine <=> UDP-N-acetyl-D-mannosamine. EC 5.1.3.14; dG'0 -0.6 +/- 0.0 kcal/mol (openTECR); KEGG R00420; MetaCyc UDPGLCNACEPIM-RXN; BiGG UAG2E, UAG2Ei; Rhea 17213, 17214, 17215, 17216; also called UDP-N-acetylglucosamine 2'-epimerase; UDP-N-acetylglucosamine 2-epimerase; uridine diphosphate-N-acetylglucosamine-2'-epimerase; uridine diphospho-N-acetylglucosamine 2'-epimerase
RXN-9987.c (rxn25962): H2O + UDP-N-acetylglucosamine => UDP + H+ + N-acetyl-beta-D-mannosamine. EC 5.1.3.14; MetaCyc RXN-9987
alpha-D-Glucose 6-phosphate ketol-isomerase (rxn01977): D-glucose-6-phosphate <=> beta-D-Glucose 6-phosphate. EC 5.1.3.15, 5.3.1.9; dG'0 0.3 +/- 0.0 kcal/mol (openTECR); KEGG R02739; MetaCyc GLUCOSE-6-PHOSPHATE-1-EPIMERASE-RXN; BiGG G6PI, PGI1_2; also called D-glucose-6-phosphate 1-epimerase; Glucose-6-phosphate isomerase; glucose-6-phosphate 1-epimerase; glucose-6-phosphate isomerase
Glucose-6-phosphate isomerase (rxn30181): D-glucose-6-phosphate <=> beta-D-Glucose 6-phosphate. EC 5.1.3.15, 5.3.1.9; dG'0 0.3 +/- 0.0 kcal/mol (openTECR); KEGG R02739; MetaCyc GLUCOSE-6-PHOSPHATE-1-EPIMERASE-RXN; BiGG G6PI, PGI1_2; also called D-glucose-6-phosphate 1-epimerase; alpha-D-Glucose 6-phosphate ketol-isomerase; glucose-6-phosphate 1-epimerase; obsolete duplicate of rxn01977, rxn34220
glucose-6-phosphate isomerase, putative (rxn31240): alpha-D-Glucose 6-phosphate <=> beta-D-Glucose 6-phosphate. EC 5.1.3.15; dG'0 -0.3 +/- 0.0 kcal/mol (openTECR); KEGG R02739; MetaCyc GLUCOSE-6-PHOSPHATE-1-EPIMERASE-RXN; Rhea 16249, 16250, 16251, 16252
glucose-6-phosphate isomerase (rxn34220): D-glucose-6-phosphate <=> beta-D-Glucose 6-phosphate. EC 5.1.3.15, 5.3.1.9; dG'0 0.3 +/- 0.0 kcal/mol (openTECR); KEGG R02739; MetaCyc GLUCOSE-6-PHOSPHATE-1-EPIMERASE-RXN; BiGG G6PI, PGI1_2; also called D-glucose-6-phosphate 1-epimerase; alpha-D-Glucose 6-phosphate ketol-isomerase; glucose-6-phosphate 1-epimerase; obsolete duplicate of rxn01977, rxn30181
UDPglucosamine 4-epimerase (rxn02737): UDP-glucosamine <=> UDP-galactosamine. EC 5.1.3.16; dG'0 0.0 +/- 0.0 kcal/mol (eQuilibrator); KEGG R03881; MetaCyc UDP-GLUCOSAMINE-EPIMERASE-RXN; Rhea 23492, 23493, 23494, 23495; also called UDP-glucosamine 4-epimerase
Heparosan-N-sulfate D-glucuronate glucurono-5-epimerase (rxn06674): Heparosan-N-sulfate D-glucuronate <=> Heparosan-N-sulfate L-iduronate. EC 5.1.3.17; KEGG R04389
polyglucuronate epimerase (rxn18978): Heparan-sulfate-D-glucuronate <=> Heparan-sulfate-L-iduronate. EC 5.1.3.17; MetaCyc 5.1.3.17-RXN; also called C-5 uronosyl epimerase; D-glucuronyl C-5 epimerase; heparosan epimerase; heparosan-N-sulfate-D-glucuronosyl 5-epimerase; not balanced as written (MI:C:56/H:83/N:3/O:41/R:1/S:-1|CI:-1)
polyglucuronate epimerase (rxn18979): Heparan-sulfate-D-glucuronate <=> Heparan-sulfate-L-iduronate. EC 5.1.3.17; MetaCyc 5.1.3.17-RXN; also called C-5 uronosyl epimerase; D-glucuronyl C-5 epimerase; heparosan epimerase; heparosan-N-sulfate-D-glucuronosyl 5-epimerase; not balanced as written (MI:C:56/H:83/N:3/O:41/R:1/S:-1|CI:-1); obsolete duplicate of rxn18978
GDP-mannose 3,5-epimerase (rxn00643): GDP-mannose <=> GDP-L-galactose. EC 5.1.3.18; dG'0 0.4 +/- 0.0 kcal/mol (openTECR); KEGG R00889; MetaCyc RXN-1882, RXN-7772; also called GDP-D-mannose:GDP-L-galactose epimerase; GDPmannose 3,5-epimerase; guanosine 5'-diphosphate D-mannose:guanosine 5'-diphosphate L-galactose epimerase
GDP-mannose 3,5-epimerase (rxn31751): GDP-mannose <=> GDP-L-galactose. EC 5.1.3.18; dG'0 0.4 +/- 0.0 kcal/mol (openTECR); KEGG R00889; MetaCyc RXN-1882, RXN-7772; also called GDP-D-mannose:GDP-L-galactose epimerase; GDPmannose 3,5-epimerase; guanosine 5'-diphosphate D-mannose:guanosine 5'-diphosphate L-galactose epimerase; obsolete duplicate of rxn00643, rxn31753
GDP-mannose 3,5-epimerase (rxn31753): GDP-mannose <=> GDP-L-galactose. EC 5.1.3.18; dG'0 0.4 +/- 0.0 kcal/mol (openTECR); KEGG R00889; MetaCyc RXN-1882, RXN-7772; also called GDP-D-mannose:GDP-L-galactose epimerase; GDPmannose 3,5-epimerase; guanosine 5'-diphosphate D-mannose:guanosine 5'-diphosphate L-galactose epimerase; obsolete duplicate of rxn00643, rxn31751
Chondroitin-D-glucuronate 5-epimerase (rxn06590): Chondroitin <=> 3 H+ + Dermatan. EC 5.1.3.19; KEGG R04104; not balanced as written (MI:C:-14/H:-20/N:-1/O:-12/R:3|CI:4)
polyglucuronate 5-epimerase (rxn19308): Chondroitin-D-glucuronates <=> DERMATAN-L-IDURONATE. EC 5.1.3.19; MetaCyc CHONDROITIN-GLUCURONATE-5-EPIMERASE-RXN; also called chondroitin D-glucuronosyl 5-epimerase; chondroitin-D-glucuronate 5-epimerase; chondroitin-glucuronate 5-epimerase; dermatan-sulfate 5-epimerase; not balanced as written (MI:C:48/H:73/N:3/O:37/R:1|CI:-1)
ADP-D-glycero-D-manno-heptose 6-epimerase (rxn03511): ADP-D-glycero-D-manno-heptose <=> ADP-L-glycero-D-manno-heptose. EC 5.1.3.20; dG'0 0.0 +/- 0.0 kcal/mol (eQuilibrator); KEGG R05176; MetaCyc 5.1.3.20-RXN; Rhea 17577, 17578, 17579, 17580; also called ADP-D-glycero-D-manno-heptoseepimerase; ADP-L-glycero-D-manno-heptose 6-epimerase; ADP-glyceromanno-heptose 6-epimerase; AGMHE
ADP-D-glycero-D-manno-heptose epimerase (rxn29988): ADP-D-glycero-D-manno-heptose <=> ADP-L-glycero-D-manno-heptose. EC 5.1.3.20; BiGG AGMHE
maltose 1-epimerase (rxn05067): alpha-Maltose <=> Maltose. EC 5.1.3.21; dG'0 -0.1 +/- 0.7 kcal/mol (eQuilibrator); KEGG R07319; MetaCyc 5.1.3.21-RXN; Rhea 21228, 21229, 21230, 21231; also called maltose epimerase
2,3-diacetamido-2,3-dideoxy-alpha-D-glucuronate 2-epimerase (rxn16442): UDP-2,3-diacetamido-2,3-dideoxy-alpha-D-glucuronate <=> UDP-2,3-diacetamido-2,3-dideoxy-alpha-D-mannuronate. EC 5.1.3.23; dG'0 0.0 +/- 0.0 kcal/mol (eQuilibrator); KEGG R09600; MetaCyc 5.1.3.23-RXN; Rhea 24764, 24765, 24766, 24767; also called 2,3-diacetamido-2,3-dideoxy-alpha-D-glucuronic acid 2-epimerase; UDP-2,3-diacetamido-2,3-dideoxyglucuronic acid 2-epimerase; UDP-GlcNAc3NAcA 2-epimerase; UDP-alpha-D-GlcNAc3NAcA 2-epimerase
N-acetyl-alpha-neuraminate 2-epimerase (rxn16638): N-Acetyl-alpha-neuraminate <=> N-Acetyl-beta-neuraminate. EC 5.1.3.24; dG'0 0.0 +/- 0.0 kcal/mol (eQuilibrator); KEGG R09797; MetaCyc RXN0-5329; Rhea 25233, 25234, 25235, 25236; also called N-acetylneuraminate epimerase; N-acetylneuraminate mutarotase; YjhT; sialic acid epimerase
dTDP-6-deoxy-beta-L-talose 4-epimerase (rxn40124): dTDP-6-deoxy-L-talose <=> dTDP-rhamnose. EC 5.1.3.25; dG'0 0.0 +/- 0.0 kcal/mol (eQuilibrator); KEGG R10279; MetaCyc RXN-13776; Rhea 34451, 34452, 34453, 34454
N-acetyl-alpha-D-glucosaminyl-diphospho-ditrans,octacis-undecaprenol 4-epimerase (rxn40323): Undecaprenyl diphospho N-acetyl-glucosamine <=> N-Acetyl-alpha-D-galactosaminyl-diphospho-ditrans,octacis-undecaprenol. EC 5.1.3.26; dG'0 0.0 +/- 0.0 kcal/mol (eQuilibrator); KEGG R10554; MetaCyc RXN-14572; Rhea 34103, 34104, 34105, 34106
R06437 (rxn04299): dTDP-4-oxo-6-deoxy-D-glucose <=> dTDP-4-oxo-6-deoxy-D-allose. EC 5.1.3.27; dG'0 -3.0 +/- 0.5 kcal/mol (eQuilibrator); KEGG R06437; MetaCyc RXN-14707; Rhea 36971, 36972, 36973, 36974; also called dTDP-4-dehydro-6-deoxy-alpha-D-glucose 3-epimerase
UDP-2-acetamido-2,6-dideoxy-beta-L-talose 2-epimerase (rxn40418): UDP-2-acetamido-2,6-dideoxy-beta-L-talose <=> UDP-N-acetyl-beta-L-fucosamine. EC 5.1.3.28; dG'0 0.0 +/- 0.0 kcal/mol (eQuilibrator); KEGG R10676; MetaCyc RXN-14761; Rhea 30839, 30840, 30841, 30842
D-fructose 3-epimerase (rxn43449): D-Psicose <=> D-Fructose. EC 5.1.3.30, 5.1.3.31; dG'0 0.2 +/- 0.4 kcal/mol (eQuilibrator); MetaCyc RXN-14365; Rhea 42360, 42361, 42362, 42363
RXN-9141.c (rxn25386): 2-epi-5-epi-valiolone <=> 5-epi-valiolone. EC 5.1.3.33; dG'0 0.0 +/- 0.0 kcal/mol (eQuilibrator); MetaCyc RXN-9141; Rhea 45564, 45565, 45566, 45567
unnamed reaction (rxn46066): Glcbeta1->3acyl2Gro <=> D-Galactosyl-12-diacyl-glycerols. EC 5.1.3.34; MetaCyc RXN-16647
unnamed reaction (rxn41135): (2S,3S,4S,5R)-2,3,4,5-tetrahydroxy-5-(phosphooxymethyl)cyclohexanone <=> (2R,3S,4S,5R)-2,3,4,5-tetrahydroxy-5-(phosphonooxymethyl)cyclohexanone. EC 5.1.3.35; dG'0 0.0 +/- 0.0 kcal/mol (eQuilibrator); MetaCyc RXN-16712; Rhea 46932, 46933, 46934, 46935
unnamed reaction (rxn47620): Heparosan-D-glucuronate <=> Acharan-L-iduronate. EC 5.1.3.36; MetaCyc RXN-16431
unnamed reaction (rxn44849): Poly-beta-D-Mannuronate <=> ALGINATE. EC 5.1.3.37; MetaCyc RXN-9839
unnamed reaction (rxn42989): (3R)-3,4-dihydroxy-1-(phosphonatooxy)butan-2-one <=> Erythrulose 1-phosphate. EC 5.1.3.38; dG'0 0.0 +/- 1.2 kcal/mol (Group contribution); MetaCyc RXN-17771; Rhea 49584, 49585, 49586, 49587
unnamed reaction (rxn47827): keto-D-tagatose 6-phosphate <=> CPD-15709. EC 5.1.3.40; dG'0 0.0 +/- 0.0 kcal/mol (eQuilibrator); MetaCyc RXN-18477; Rhea 51712, 51713, 51714, 51715
RXN0-4841.c (rxn08531): psicoselysine <=> fructoselysine. EC 5.1.3.41; dG'0 0.0 +/- 0.0 kcal/mol (eQuilibrator); MetaCyc RXN0-4841; BiGG FRULYSE; Rhea 28390, 28391, 28392, 28393; also called fructoselysine 3-epimerase